Equation: (3S,5S)-carbapenam-3-caboxylate + (R)-pantetheine + S-adenosyl-L-methionine = (2R,3R,5R)-2-(S-pantetheinyl)-carbapenam-3-carboxylate + 5'-deoxyadenosine + L-methionine + H(+)
Participants:
- (3S,5S)-carbapenam-3-caboxylate [(3S,5S)-carbapenam-3-carboxylate]: CHEBI:73939; formula C7H8NO3, charge -1; SMILES O=C([O-])[C@@H]1CC[C@H]2CC(=O)N21
- (R)-pantetheine [pantetheine]: CHEBI:16753; formula C11H22N2O4S, charge 0; SMILES CC(C)(CO)[C@@H](O)C(=O)NCCC(=O)NCCS
- S-adenosyl-L-methionine [S-adenosyl-L-methionine zwitterion]: CHEBI:59789; formula C15H23N6O5S, charge 1; SMILES C[S+](CC[C@H]([NH3+])C(=O)[O-])C[C@H]1O[C@@H](n2cnc3c(N)ncnc32)[C@H](O)[C@@H]1O
- (2R,3R,5R)-2-(S-pantetheinyl)-carbapenam-3-carboxylate: CHEBI:230520; formula C18H28N3O7S, charge -1; SMILES CC(C)(CO)[C@@H](O)C(=O)NCCC(=O)NCCS[C@@H]1C[C@H]2CC(=O)N2[C@@H]1C(=O)[O-]
- 5'-deoxyadenosine: CHEBI:17319; formula C10H13N5O3, charge 0; SMILES C[C@H]1O[C@@H](n2cnc3c(N)ncnc32)[C@H](O)[C@@H]1O
- L-methionine [L-methionine zwitterion]: CHEBI:57844; formula C5H11NO2S, charge 0; SMILES CSCC[C@H]([NH3+])C(=O)[O-]
- H(+) [hydron]: CHEBI:15378; formula H, charge 1; SMILES [H+]
Reaction SMILES (left to right): [H][C@@]12CC[C@@H](C(=O)[O-])N1C(=O)C2.CC(C)(CO)[C@@H](O)C(=O)NCCC(=O)NCCS.C[S+](CC[C@H]([NH3+])C(=O)[O-])C[C@H]1O[C@@H](N2C=NC3=C2N=CN=C3N)[C@H](O)[C@@H]1O>>[H][C@]12CC(=O)N1[C@H](C(=O)[O-])[C@H](SCCNC(=O)CCNC(=O)[C@H](O)C(C)(C)CO)C2.C[C@H]1O[C@@H](N2C=NC3=C(N)N=CN=C32)[C@H](O)[C@@H]1O.CSCC[C@H]([NH3+])C(=O)[O-].[H+]
Status: approved, chemically balanced.

Enzymes curated in Swiss-Prot (1 proteins, 1 organisms):
- Streptantibioticus cattleyicolor (strain ATCC 35852 / DSM 46488 / JCM 4925 / NBRC 14057 / NRRL 8057) (Streptomyces cattleya): thnL (Q83XP2; physiological direction left-to-right; experimental; PMID:35969793)

Literature: PMID:35969793

Enzyme classification: EC 4.4.1.44, 2-(S-pantetheinyl)-carbapenam-3-carboxylate synthase
Cross-references: MetaCyc RXN-24218; KEGG R13537
Rhea entry RHEA:85515.
